MAFG (MAF bZIP transcription factor G)
Homo sapiens, PhosphoSitePlus regulatory sites

Protein type: Cell cycle regulation; DNA-binding
UniProt: O15525

Modified sites with a known effect (6):
- K14 sumoylation: GNKALKVkREPGENG | process: transcription, inhibited | PMID 16738329
- K53 acetylation: KEEIVQLkQRRRTLK | domain bZIP_Maf | function: molecular association, regulation | other binding: DNA (induced) | PMID 11154691
- K60 acetylation: KQRRRTLkNRGYAAS | domain bZIP_Maf | function: molecular association, regulation | other binding: DNA (induced) | PMID 11154691
- K71 acetylation: YAASCRVkRVTQKEE | domain bZIP_Maf | function: molecular association, regulation | other binding: DNA (induced) | PMID 11154691
- K76 acetylation: RVKRVTQkEELEKQK | domain bZIP_Maf | function: molecular association, regulation | other binding: DNA (induced) | PMID 11154691
- S124 phosphorylation: FARTVARsPVAPARG | function: protein stabilization | process: transcription, inhibited | PMID 25219500; 26787892
